Reaction: tachysterol 3 (MNXM21968) [side 1] = tachysterol 3 (MNXM21968) [side 2]
Mass and charge balanced. Transport between compartments.
Compounds:
- tachysterol 3 (MNXM21968; chebi:166835), C27H44O, charge 0, SMILES CC1=C(/C=C/C2=CCC[C@]3(C)[C@@H]([C@H](C)CCCC(C)C)CC[C@@H]23)C[C@@H](O)CC1

The same reaction in each source database:
- BiGG: Tachysterol 3 [model boundary] = Tachysterol 3 [cytosol]

Names: Demand for Tachysterol 3

Source identifiers: BiGG DM_ts3_c
MetaNetX MNXR155962
